Organism: Roseburia intestinalis L1-82
Source: RegPrecise 3
Regulator type: Transcription factor
Regulation mode: repressor
Size: 1 genes in 1 operons
Method: comparative genomics reconstruction; positions are relative to the first gene's start codon

Regulated operons:
- nadA. Site: AACATGTGTCTTGTCATATGTA at -69 (score 6.2). Genes: nadA (ROSINTL182_03917): Quinolinate synthetase (EC 4.1.99.-).

Regulon: NiaR regulon
Biological process: NAD biosynthesis
Effector: Niacin
Regulator family: NiaR
Regulator locus tag: ROSINTL182_03921
Regulog: NiaR - Clostridia-3
